A compound

[Properties]
Formula: C14H14O3
Exact mass: 230.0943
Mol weight: 230.26

[Classification]
Lipids > PK  Polyketides > PK13 Aromatic polyketides > PK1309 Diphenyl ethers, biphenyls, dibenzyls and stilbenes
Phytochemical compounds > Shikimate / acetate-malonate pathway derived compounds > Stilbenoids > Bibenzyls

Name of this compound: Demethylbatatasin IV
KEGG compound C10253

[Cross-references]
CAS: 113276-63-4
PubChem: 12439
LIPIDMAPS: LMPK13090033
KNApSAcK: C00002877
NIKKAJI: J2.772.111G
